Reaction: NADH + (11Z)-eicosenoate = isopimara-7,15-dienal + NAD(+) + H2O
Not balanced or not checked.
Compounds:
- NADH (MNXM10; chebi:57945), C21H27N7O14P2, charge -2, SMILES NC(=O)C1=CN([C@@H]2O[C@H](COP(=O)([O-])OP(=O)([O-])OC[C@H]3O[C@@H](N4C=NC5=C4N=CN=C5N)[C@H](O)[C@@H]3O)[C@@H](O)[C@H]2O)C=CC1
- (11Z)-eicosenoate (MNXM1107952; chebi:32426), C20H37O2, charge -1, SMILES CCCCCCCC/C=C\CCCCCCCCCC(=O)[O-]
- isopimara-7,15-dienal (MNXM734844; chebi:52485), C20H30O, charge 0, SMILES C=C[C@@]1(C)CC[C@H]2C(=CC[C@@H]3[C@]2(C)CCC[C@@]3(C)C=O)C1
- NAD(+) (MNXM8; chebi:57540), C21H26N7O14P2, charge -1, SMILES NC(=O)C1=CC=C[N+]([C@@H]2O[C@H](COP(=O)([O-])OP(=O)([O-])OC[C@H]3O[C@@H](N4C=NC5=C4N=CN=C5N)[C@H](O)[C@@H]3O)[C@@H](O)[C@H]2O)=C1
- H2O (WATER; mnx:WATER), H2O, charge 0, SMILES [H]O[H]

The same reaction in each source database:
- ModelSEED: H2O + NAD + 6 H+ + Isopimaradienal = NADH + Icosenoic acid

Names: aldehyde dehydrogenase [NAD(P)+]; ALDEHYDE-DEHYDROGENASE-NADORNOP+-RXN.c.metaexp.CPD-12189_CPD-8728_NAD_NADH; ALDH; aldehyde:NAD(P)+ oxidoreductase; aldehyde dehydrogenase [NAD(P)(+)]
EC numbers: 1.2.1.5 (aldehyde dehydrogenase [NAD(P)(+)])
Source identifiers: ModelSEED rxn36427
MetaNetX MNXR181744
